# sphingolipid 8-(E/Z)-desaturase
EC 1.14.19.29
Class: Oxidoreductases > Acting on paired donors, with incorporation or reduction of molecular oxygen > With oxidation of a pair of donors resulting in the reduction of O2 to two molecules of water
Systematic name: (4R)-4-hydroxysphinganine ceramide,ferrocytochrome b5:oxygen oxidoreductase (8,9 cis/trans-dehydrogenating)
Also called: 8-sphingolipid desaturase (ambiguous); 8 fatty acid desaturase (ambiguous); DELTA8-sphingolipid desaturase (ambiguous)

[Reaction]
* (1) a (4R)-4-hydroxysphinganine ceramide + 2 ferrocytochrome b5 + O2 + 2 H+ = a (4R,8E)-4-hydroxysphing-8-enine ceramide + 2 ferricytochrome b5 + 2 H2O
* (2) a (4R)-4-hydroxysphinganine ceramide + 2 ferrocytochrome b5 + O2 + 2 H+ = a (4R,8Z)-4-hydroxysphing-8-enine ceramide + 2 ferricytochrome b5 + 2 H2O

[Reactions in KEGG]
* Phytoceramide + 2 Ferrocytochrome b5 + Oxygen + 2 H+ <=> (4R,8E)-4-Hydroxysphing-8-enine ceramide + 2 Ferricytochrome b5 + 2 H2O (R11009)
* Phytoceramide + 2 Ferrocytochrome b5 + Oxygen + 2 H+ <=> (4R,8Z)-4-Hydroxysphing-8-enine ceramide + 2 Ferricytochrome b5 + 2 H2O (R11010)

[Substrates]
* (4R)-4-hydroxysphinganine ceramide; ferrocytochrome b5; O2; H+

[Products]
* (4R,8E)-4-hydroxysphing-8-enine ceramide; ferricytochrome b5; H2O; (4R,8Z)-4-hydroxysphing-8-enine ceramide

[Comment]
* The enzymes from higher plants convert sphinganine, 4E-sphing-4-enine and phytosphinganine into E/Z-mixtures of Delta8-desaturated products displaying different proportions of geometrical isomers depending on plant species. The nature of the actual desaturase substrate has not yet been studied experimentally. The enzymes contain an N-terminal cytochrome b5 domain that acts as the direct electron donor to the active site of the desaturase [1]. The homologous enzymes from some yeasts and diatoms, EC 1.14.19.18, sphingolipid 8-(E)-desaturase, act on sphing-4-enine ceramides and produce only the trans isomer.

[Orthologs]
* sphingolipid 8-(E/Z)-desaturase (SLD, K21734): Arabidopsis SLD2, SLD1

[History]
* EC 1.14.19.29 created 2015

[References]
* Sperling P et al. A sphingolipid desaturase from higher plants. Identification of a new cytochrome  b5 fusion protein. J Biol Chem 273:28590-6 (1998) PMID:9786850
* Sperling P et al. Further characterization of Delta(8)-sphingolipid desaturases from higher plants. Biochem Soc Trans 28:638-41 (2000) PMID:11171153
* Sperling P et al. Functional identification of a delta8-sphingolipid desaturase from Borago officinalis. Arch Biochem Biophys 388:293-8 (2001) PMID:11368168
* Beckmann C et al. Characterization of a Delta8-sphingolipid desaturase from higher plants: a stereochemical and mechanistic study on the origin of E,Z isomers. Angew Chem Int Ed Engl 41:2298-300 (2002) PMID:12203571
* Ryan PR et al. A higher plant delta8 sphingolipid desaturase with a preference for (Z)-isomer formation confers aluminum tolerance to yeast and plants. Plant Physiol 144:1968-77 (2007) PMID:17600137
* Chen M et al. Sphingolipid Delta8 unsaturation is important for glucosylceramide biosynthesis and low-temperature performance in Arabidopsis. Plant J 69:769-81 (2012) PMID:22023480
